Participants:
- ent-cassa-12,15-dien-2beta-ol [ent-cassa-12,15-dien-2β-ol]: CHEBI:138967; formula C20H32O, charge 0; SMILES C=CC1=CC[C@@H]2[C@H](CC[C@@H]3C(C)(C)C[C@H](O)C[C@@]23C)[C@@H]1C
- reduced [NADPH--hemoprotein reductase]: GENERIC:11964; reactive part FMNH2 (CHEBI:57618)
- O2 [dioxygen]: CHEBI:15379; formula O2, charge 0; SMILES O=O
- ent-cassa-12,15-dien-2beta,3beta-ol [ent-cassa-12,15-dien-2β,3β-diol]: CHEBI:138968; formula C20H32O2, charge 0; SMILES C=CC1=CC[C@@H]2[C@H](CC[C@@H]3C(C)(C)[C@H](O)[C@H](O)C[C@@]23C)[C@@H]1C
- oxidized [NADPH--hemoprotein reductase]: GENERIC:11965; reactive part FMN (CHEBI:58210)
- H2O [water]: CHEBI:15377; formula H2O, charge 0; SMILES O
- H(+) [hydron]: CHEBI:15378; formula H, charge 1; SMILES [H+]
Reaction SMILES (left to right): [H][C@@]12CC=C(C=C)[C@@H](C)[C@@]1([H])CC[C@]1([H])C(C)(C)C[C@H](O)C[C@@]21C.CC1=C(C)C=C2C(=C1)NC1=C(NC(=O)NC1=O)N2C[C@H](O)[C@H](O)[C@H](O)COP(=O)([O-])[O-].O=O>>[H][C@@]12CC=C(C=C)[C@@H](C)[C@@]1([H])CC[C@]1([H])C(C)(C)[C@H](O)[C@H](O)C[C@@]21C.CC1=C(C)C=C2C(=C1)/N=C1/C(=O)[N-]C(=O)N=C1N2C[C@H](O)[C@H](O)[C@H](O)COP(=O)([O-])[O-].[H]O[H].[H+]
Status: approved, chemically balanced.

Literature: PMID:25758958, PMID:21985968

These participants make up RHEA:55496: ent-cassa-12,15-dien-2beta-ol + reduced [NADPH--hemoprotein reductase] + O2 = ent-cassa-12,15-dien-2beta,3beta-ol + oxidized [NADPH--hemoprotein reductase] + H2O + H(+)
Cross-references: MetaCyc RXN-18945; KEGG R11985
Comment: RHEA:55496 part of RHEA:55480
